Pathway figure: Cryoglobulin
Paper: Hepatitis C and kidney disease: A narrative review. Rashad S. Barsoum, et al. J Adv Res. 2017 Mar;8(2):113-130. PMC5272932, F2
Text mining of the figure suggests these Homo sapiens genes: CD40LG, ERCC8, CSH1, HSPA9, C4B, SCGB2B3P, CS, C1QA, C1QB, C3, ERVK-3, CSH2, ERCC6, C5, C6, C7, C8A, C8B, C8G, C9

Caption: Cryoglobulin. Anti-viral core-protein IgG antibodies provoke an IgM-rheumatoid factor antibody response, which fixes and activates complement through the classical pathway . C1q binding to its receptor on the endothelial cells localizes the immune complexes to target tissues such as skin, lung, nerve and kidney. C1q propagates the complement cascade leading to formation of C4b C2b complex, which is a C3 convertase. C3 is thus split into C3a and C3b, the latter being a C5 convertase that splits C5 into C5a and C5b. C3a and C5a are chemotactic; they recruit neutrophils and trigger an inflammatory response. C5b interacts with C6-C9 to form C5-9 (Membrane Attack Complex [MAC]) which, besides the inflammatory process, may be directly involved in endothelial injury.
